One subsystem of Cardiac mitochondrion model, a genome-scale metabolic model of Homo sapiens: 25 reactions.
The model file names no subsystems; reactions are grouped by the subsystem or pathway that their identifiers have in BiGG, VMH, KEGG or MetaCyc, so a group may be only a fragment of its pathway.

reaction | equation | compartment | EC | gene rule | PMID
Arginine mitochondrial transport via ornithine carrier | arg-L(c) [cytosol] + H+ [mitochondrion] <-> H+ [cytosol] + arg-L(m) [mitochondrion] | several | - | - | -
Aspartate-glutamate mitochondrial shuttle | glu-L(c) [cytosol] + H+ [cytosol] + asp-L(m) [mitochondrion] <-> asp-L(c) [cytosol] + glu-L(m) [mitochondrion] + H+ [mitochondrion] | several | - | - | -
Amino acid transporter (glu-L), mitochondrial | glu-L(c) [cytosol] + H+ [cytosol] <-> glu-L(m) [mitochondrion] + H+ [mitochondrion] | several | - | - | -
ADP/ATP transporter, mitochondrial | ADP C10H12N5O10P2 [cytosol] + ATP C10H12N5O13P3 [mitochondrion] -> ATP C10H12N5O13P3 [cytosol] + ADP C10H12N5O10P2 [mitochondrion] | several | 2.7.4.6 | - | -
Citrate transport  mitochondrial | Citrate [cytosol] + Phosphoenolpyruvate [mitochondrion] <-> Phosphoenolpyruvate [cytosol] + Citrate [mitochondrion] | several | - | - | -
Citrate transport  mitochondrial | Citrate [cytosol] + mal-L(m) [mitochondrion] <-> mal-L(c) [cytosol] + Citrate [mitochondrion] | several | - | - | -
Dicarboxylate/tricarboxylate carrier (mal:akg), mitochondrial | mal-L(c) [cytosol] + 2-Oxoglutarate [mitochondrion] <-> 2-Oxoglutarate [cytosol] + mal-L(m) [mitochondrion] | several | - | - | -
Malate transport  mitochondrial | mal-L(c) [cytosol] + Phosphate [mitochondrion] <-> Phosphate [cytosol] + mal-L(m) [mitochondrion] | several | - | - | -
CO2 transport  diffusion   mitochondrial | CO2 [cytosol] <-> CO2 [mitochondrion] | several | - | - | -
L carnitine transport out of mitochondria via diffusion | L-Carnitine [mitochondrion] -> L-Carnitine [cytosol] | several | - | - | -
Iron (II) transport | Fe2+ [cytosol] + H+ [cytosol] -> Fe2+ [mitochondrion] + H+ [mitochondrion] | several | - | - | -
Fumarate reductase  cytosolicmitochondrial | Fumarate [cytosol] + Flavin adenine dinucleotide reduced [mitochondrion] -> Succinate [cytosol] + Flavin adenine dinucleotide oxidized [mitochondrion] | several | 1.3.5.1, 1.3.99.1 | - | -
Glycerol 3 phosphate shuttle | Glycerol 3-phosphate [cytosol] -> Glycerol 3-phosphate [mitochondrion] | several | - | - | -
Glycerol transport | Glycerol [cytosol] <-> Glycerol [mitochondrion] | several | - | - | -
Glycine passive transport to mitochondria | Glycine [cytosol] <-> Glycine [mitochondrion] | several | - | - | -
H2O transport  mitochondrial | H2O [cytosol] <-> H2O [mitochondrion] | several | - | - | -
Uncoupling protein | H+ [cytosol] -> H+ [mitochondrion] | several | - | - | -
Lysine mitochondrial transport via ornithine carrier | lys-L(c) [cytosol] + H+ [mitochondrion] <-> H+ [cytosol] + lys-L(m) [mitochondrion] | several | - | - | -
NH3 mitochondrial transport | Ammonium [cytosol] <-> Ammonium [mitochondrion] | several | - | - | -
O2 transport  diffusion | O2 [cytosol] <-> O2 [mitochondrion] | several | - | - | -
Ornithine mitochondrial transport via proton antiport | H+ [cytosol] + Ornithine [mitochondrion] <-> Ornithine [cytosol] + H+ [mitochondrion] | several | - | - | -
Ornithine mitochondrial transport exchange with citruline | citr-L(c) [cytosol] + H+ [cytosol] + Ornithine [mitochondrion] <-> Ornithine [cytosol] + citr-L(m) [mitochondrion] + H+ [mitochondrion] | several | - | - | -
Citrulline transport via diffusion, mitochondria | citr-L(m) [mitochondrion] <-> citr-L(c) [cytosol] | several | - | - | -
Phosphate transporter  mitochondrial | H+ [cytosol] + Phosphate [cytosol] <-> H+ [mitochondrion] + Phosphate [mitochondrion] | several | - | - | -
Pyruvate mitochondrial transport via proton symport | H+ [cytosol] + Pyruvate [cytosol] <-> H+ [mitochondrion] + Pyruvate [mitochondrion] | several | - | - | -

Subsystem: Transport, Mitochondrial